# BAT2, branched-chain-amino-acid transaminase BAT2 (Saccharomyces cerevisiae S288c)

Lipid-related gene in the LIPID MAPS Proteome Database (LMP007444). Gene ID 853613. UniProt P47176.

Synonyms: ECA40; TWT2
Alternate names: branched-chain-amino-acid transaminase BAT2
EC Number: 2.6.1.42
Catalytic Activity: L-isoleucine + 2-oxoglutarate = (S)-3-methyl- 2-oxopentanoate + L-glutamate.
Catalytic Activity: L-leucine + 2-oxoglutarate = 4-methyl-2- oxopentanoate + L-glutamate.
Catalytic Activity: L-valine + 2-oxoglutarate = 3-methyl-2- oxobutanoate + L-glutamate.
Cofactor: Name=pyridoxal 5'-phosphate; Xref=ChEBI:CHEBI:597326;
Function: Catalyzes the first reaction in the catabolism of the essential branched chain amino acids leucine, isoleucine, and valine. Catalyzes the formation of methionine from 2-keto-4- methylthiobutyrate (KMTB) in the methionine salvage pathway primarily using branched chain amino acids (leucine, isoleucine, and valine) as well as lysine and proline as the amino donors. Involved in cell cycle regulation. {ECO:0000269 PubMed:18625006, ECO:0000269 PubMed:21267457}.
Induction: Down-regulated in the presence of repressive nitrogen sources (glutamine) and derepressed in secondary non-repressive nitrogen sources such as GABA. Highly expressed on cultures with isoleucine, leucine and valine as sole nitrogen source (catabolic conditions). {ECO:0000269 PubMed:21267457}.
Pathway: Amino-acid biosynthesis; L-isoleucine biosynthesis; L- isoleucine from 2-oxobutanoate: step 4/4.
Pathway: Amino-acid biosynthesis; L-leucine biosynthesis; L- leucine from 3-methyl-2-oxobutanoate: step 4/4.
Pathway: Amino-acid biosynthesis; L-methionine biosynthesis via salvage pathway; L-methionine from S-methyl-5-thio-alpha-D-ribose 1-phosphate: step 6/6.
Pathway: Amino-acid biosynthesis; L-valine biosynthesis; L-valine from pyruvate: step 4/4.
Similarity: Belongs to the class-IV pyridoxal-phosphate-dependent aminotransferase family. {ECO:0000305}.
Subcellular Location: Cytoplasm {ECO:0000269 PubMed:21267457}.
GO function: branched-chain-amino-acid transaminase activity (IDA); L-isoleucine transaminase activity (IEA); L-leucine transaminase activity (IEA); L-valine transaminase activity (IEA)
GO process: branched-chain amino acid biosynthetic process (IDA); branched-chain amino acid catabolic process (IMP); isoleucine biosynthetic process (IEA); leucine biosynthetic process (IEA); L-methionine biosynthetic process from methylthioadenosine (IEA); valine biosynthetic process (IEA)
GO component: cytoplasm (IDA)
Domains: Aminotransferase, class IV; Aminotransferase, class IV, conserved site; Branched-chain amino acid aminotransferase II